The Biomarkers, Molecular Targets and Mechanisms of Non-Alcoholic Steatohepatitis-Driven Hepatocarcinogenesis
Recent Insights into the Biomarkers, Molecular Targets and Mechanisms of Non-Alcoholic Steatohepatitis-Driven Hepatocarcinogenesis. Anna Kakehashi, et al. Cancers (Basel). 2023 Sep;15(18):4566. PMC10527326, F2

Metabolic and signaling pathways in NAFLD/NASH-associated HCC. Abnormal metabolism: accumulation of arginine, glucose metabolites, phosphocreatine, SAM, GSH, and alterations of urea and NO cycles are observed in NAFLD/NASH HCC. These events are associated with developed lipotoxicity, activation of de novo lipogenesis (SREBP-1), lipid peroxidation, fatty acid β oxidation, mitochondrial dysfunction, activation of oxidative (MAPK, Nrf2, NF-kB, C-jun/C-fos/C-myc/AP1) and ER stresses (p62, Keap1, Nrf2, STING, CNPY2)-related signaling, wnt/β-catenin pathway, and suppression of autophagy (mTORC1, AMPK, p62), with the central role for mTOR pathway. Abbreviations: ROS, reactive oxygen species; NO, nitric oxide; ER, endoplasmic reticulum; TCA, tricarboxylic acid cycle; INSR, insulin receptor; GLUT1, glucose trasporter 1; STING1, stimulator of interferon response cGAMP interactor 1; SAM, S-adeninemethyonine; SAH, S-adenosyl-L-homocysteine; Ub, ubiquitin; LC3, microtubule-associated protein 1A/1B−light chain 3; sMAF, small maf protein; CAT, cationic amino acid transporter; PKC, protein kinase C; MnSOD, manganese superoxide dismutase; PIP2, phosphatidylinositol 4,5-bisphosphate; PIP3, phosphatidylinositol 3,4,5-triphosphate; PI3K, phosphoinositide 3-kinase; AKT, protein kinase B (serine/threonine-specific protein kinase); p38, p38 mitogen-activated protein kinase; MEK, mitogen-activated protein kinase kinase; ERK, extracellular signal-regulated kinase; JNK, c-Jun N-terminal kinase; ARG1, arginase1; ASL, argininosuccinate lyase; ASS, argininosuccinate synthase; AGAT, arginine-glycine amidinotransferase; GAMT, guanidinoacetate N-methyltransferase; NOS, nitric oxide synthase; CK, creatine kinase; HK, hexokinase; G6PI, glucose-6-phosphate isomerase; PFKM, 6-phosphofructokinase; G6PC, glucose-6-phosphatase; FBP, fructose 1,6-bisphosphate aldolase; PGM, phosphoglycerate mutase; MAT, methionine adenosyltransferase; GPX, glutathione peroxidase, GR, glutathione reductase.

Candidate Homo sapiens genes, from OCR of the figure and alias matching: CNPY2, STING1, KEAP1, IRS1, NRIP1, CAT, GAMT, CTNNB1
